CYC3 (SGD:S000000037)
Organism: Saccharomyces cerevisiae S288C
Type: Gene Ontology causal activity model

Annotated activities:
- CYC3 has holocytochrome-c synthase activity [direct assay: PMID 3034577]
- CYC3 acts in cytochrome c-heme linkage [direct assay: PMID 3034577]
Other statements:
- CYC3 (located in mitochondrial intermembrane space) [direct assay: PMID 1656231]
- CYC3 (located in mitochondrion) [high throughput direct assay: PMID 24769239]